L-tryptophan biosynthesis in Bacillus anthracis (strain A0248)

Class: Amino-acid biosynthesis

Sub-pathway: L-tryptophan from chorismate
Step 2 of 5: Anthranilate phosphoribosyltransferase, gene trpD (BAA_1326), UniProt C3P3T7, EC 2.4.2.18
  N-(5-phospho-beta-D-ribosyl)anthranilate + diphosphate = 5-phospho-alpha-D-ribose 1-diphosphate + anthranilate [RHEA:11768]
  Cofactors: Mg(2+)
  Function: Catalyzes the transfer of the phosphoribosyl group of 5-phosphorylribose-1-pyrophosphate (PRPP) to anthranilate to yield N-(5'-phosphoribosyl)-anthranilate (PRA).
  Evidence for the pathway: by sequence model
Step 3 of 5: N-(5'-phosphoribosyl)anthranilate isomerase, gene trpF (BAA_1328), UniProt C3P3T9, EC 5.3.1.24
  N-(5-phospho-beta-D-ribosyl)anthranilate = 1-(2-carboxyphenylamino)-1-deoxy-D-ribulose 5-phosphate [RHEA:21540]
  Evidence for the pathway: by sequence model
Step 4 of 5: Indole-3-glycerol phosphate synthase, gene trpC (BAA_1327), UniProt C3P3T8, EC 4.1.1.48
  1-(2-carboxyphenylamino)-1-deoxy-D-ribulose 5-phosphate + H(+) = (1S,2R)-1-C-(indol-3-yl)glycerol 3-phosphate + CO2 + H2O [RHEA:23476]
  Evidence for the pathway: by sequence model
Step 5 of 5: Tryptophan synthase alpha chain, gene trpA (BAA_1330), UniProt C3P3U1, EC 4.2.1.20
  (1S,2R)-1-C-(indol-3-yl)glycerol 3-phosphate + L-serine = D-glyceraldehyde 3-phosphate + L-tryptophan + H2O [RHEA:10532]
  Evidence for the pathway: by sequence model
Step 5 of 5: Tryptophan synthase beta chain, gene trpB (BAA_1329), UniProt C3P3U0, EC 4.2.1.20
  (1S,2R)-1-C-(indol-3-yl)glycerol 3-phosphate + L-serine = D-glyceraldehyde 3-phosphate + L-tryptophan + H2O [RHEA:10532]
  Cofactors: pyridoxal 5'-phosphate
  Evidence for the pathway: by sequence model
